MNXR175981: polyvinyl alcohol:ferricytochrome-c oxidoreductase

Reaction: an oxidized c-type cytochrome (MNXM230) + POLYVINYL-ALCOHOL (MNXM734302) = Cytochromes-C-Reduced (MNXM537) + Oxidized-Polyvinyl-Alcohol (MNXM735580)
Not balanced or not checked.
Compounds:
- an oxidized c-type cytochrome (MNXM230; metacycM:Cytochromes-C-Oxidized), C34H32FeN4O4S2*2, charge -1, SMILES [*]SC(C)C1=C(C)C2=CC3=C(C(C)S[*])C(C)=C4C=C5C(C)=C(CCC(=O)[O-])C6=[N+]5[Fe-]5(N7C(=CC1=[N+]25)C(C)=C(CCC(=O)[O-])C7=C6)N43
- POLYVINYL-ALCOHOL (MNXM734302; seedM:cpd27805), C5H10O2*2, charge 0, SMILES [*]CC(O)CC(O)C[*]
- Cytochromes-C-Reduced (MNXM537; seedM:cpd26785), C34H32FeN4O4S2*2, charge -2, SMILES [*]SC(C)C1=C(C)C2=CC3=C(C(C)S[*])C(C)=C4C=C5C(C)=C(CCC(=O)[O-])C6=[N+]5[Fe-2]5(N2C1=CC1=C(C)C(CCC(=O)[O-])=C([CH+]6)N15)N43
- Oxidized-Polyvinyl-Alcohol (MNXM735580; seedM:cpd27747), C5H6O2*2, charge 0, SMILES [*]CC(=O)C=C(O)C[*]
EC numbers: 1.1.2.6 (polyvinyl alcohol dehydrogenase (cytochrome))

The same reaction in each source database:
- ModelSEED rxn21628 (polyvinyl alcohol:ferricytochrome-c oxidoreductase; PVA dehydrogenase; PVADH; RXN-11316.c; polyvinyl alcohol dehydrogenase (cytochrome)): Cytochromes-C-Oxidized + POLYVINYL-ALCOHOL = 4 H+ + Cytochromes-C-Reduced + Oxidized-Polyvinyl-Alcohol
- ModelSEED rxn21629 (polyvinyl alcohol:ferricytochrome-c oxidoreductase; PVA dehydrogenase; PVADH; RXN-11316.p; polyvinyl alcohol dehydrogenase (cytochrome)): Cytochromes-C-Oxidized + POLYVINYL-ALCOHOL = 4 H+ + Cytochromes-C-Reduced + Oxidized-Polyvinyl-Alcohol
